Clerodin
KEGG compound C09075
Also called: 3-Deoxycaryoptinol

Properties:
- Formula: C24H34O7
- Exact mass: 434.2305
- Mol weight: 434.52

Classification:
- Phytochemical compounds > Terpenoids > Diterpenoids (C20) > Clerodanes

Cross-references:
- CAS: 464-71-1
- PubChem: 11267
- KNApSAcK: C00003415
- NIKKAJI: J11.343C
